Tcf7l1 (MGI:MGI:1202876)
Organism: Mus musculus
Type: Gene Ontology causal activity model

Annotated activities:
- Tcf7l1 has DNA binding [direct assay: PMID 16894029]
- Tcf7l1 has DNA-binding transcription factor activity [direct assay: PMID 16894029]
- Tcf7l1 has beta-catenin binding; input Ctnnb1 [physical interaction: PMID 9488439]
- Tcf7l1 has chromatin binding; input Mmp7; occurs in glandular secretory epithelial cell; occurs in uterine gland [direct assay: PMID 18202148]
- Tcf7l1 has chromatin binding; input Ltf; occurs in glandular secretory epithelial cell; occurs in uterine gland [direct assay: PMID 18202148]
- Tcf7l1 has chromatin binding; input Ccnd1; occurs in glandular secretory epithelial cell; occurs in uterine gland [direct assay: PMID 18202148]
- Tcf7l1 has chromatin binding [direct assay: PMID 18467660]
- Tcf7l1 acts causally upstream of or within positive regulation of transcription by RNA polymerase II (input Bmp4) [direct assay: PMID 15907834]
- Tcf7l1 acts causally upstream of or within axial mesoderm morphogenesis [mutant phenotype: PMID 14668413]
- Tcf7l1 acts causally upstream of or within regulation of stem cell population maintenance [mutant phenotype: PMID 18347094, PMID 18467660]
- Tcf7l1 acts causally upstream of or within anterior/posterior axis specification, embryo [mutant phenotype: PMID 14668413]
- Tcf7l1 acts causally upstream of or within negative regulation of DNA-templated transcription [direct assay: PMID 16894029]
- Tcf7l1 acts causally upstream of or within skin development (results in development of skin) [genetic interaction: PMID 19718027]
- Tcf7l1 acts causally upstream of or within somatic stem cell population maintenance (occurs in skin; acts on population of somatic stem cell) [genetic interaction: PMID 19718027]
- Tcf7l1 acts causally upstream of or within positive regulation of transcription by RNA polymerase II (input Mycn) [direct assay: PMID 15907834]
- Tcf7l1 acts causally upstream of or within stem cell differentiation [mutant phenotype: PMID 16894029]
- Tcf7l1 has protein binding; input Lef1 [physical interaction: PMID 18202148]
- Tcf7l1 has protein binding; input Ctnnb1 [physical interaction: PMID 18202148]
- Tcf7l1 has protein binding; input Esr1 [physical interaction: PMID 18202148]
Other statements:
- Tcf7l1 (located in nucleus (part of epidermis basal layer)) [direct assay: PMID 19718027]
- Tcf7l1 (located in nucleus (part of hair follicle)) [direct assay: PMID 10498690]
- Tcf7l1 (located in nucleus (part of uterine gland; part of glandular secretory epithelial cell)) [direct assay: PMID 18202148]